Sphingolipid metabolic network
Network-based analysis of the sphingolipid metabolism in hypertension. Mogens Fenger, et al. Front Genet. 2015;6:84. PMC4349157, Figure 1

The sphingolipid metabolic network. The core biochemical network of the sphingolipid metabolism and the relation to the phosphatidate (LPA) and redox (Radical) networks. The canonical de novo pathway is initiated by a condensation of serine and palmitate by serine palmitoyltransferase (1). The product 3-keto-sphinganine is further processed to sphinganine by 3-ketodihydrosphingosine reductase (2), which can either by phosphorylated by sphingosine kinase (12) or converted to dihydroceramide by dihydroceramide synthase (3) and finally emerging as ceramide by the action of dihydroceramide desaturase (4). The faith of ceramide is then determined by the balance and interaction of several enzymes including ceramidase (8), sphingosine kinase (12), sphingomyelin synthase (5), sphingomyelinase (9), UDP-galactosyl ceramide glycosyltransferase (7)-galactosidase (11),UDP-glucose ceramide glycosyltransferase (6), and-glucosidase (10). Ceramide may also be phosphorylated to ceramide-1 phosphate by ceramide kinase (14), which may be reverted by a putative ceramide phosphatase (15). Sphingosine-1 phosphate may be dephosphorylated by sphingosine-1 phosphate phosphatase (13) or irreversibly degraded by sphingosine-1-phosphate lyase. Many of these enzymes has two or several isoforms. For a review see e.g., Lahiri and Futerman (). The salvage pathway (Lysosome) refers to the re-generation of sphingosine by acidic sphingomyelinase, galactosidase, and glucosidase that generates ceramides, which is further decomposed to sphingosine by acidic ceramidase. Please refer to Table for abbreviation of the enzymes. For further information of the phosphatidate and redox metabolism related to the sphingolipid metabolism (see e.g., Ghelli et al., ; Won and Singh, ).

Candidate Homo sapiens genes, from OCR of the figure and alias matching: GCLM, GCLC, GPX1, GSTP1, OPLAH, GBA1, SMPD1, LPA
